Candidate Homo sapiens genes, from OCR of the figure and alias matching: TLR2, TLR5, NOD2, AKT1, MT-CO2, TLR7, TLR8, MYD88, IL6, TNF, CCL2, CD80, CD86, TYK2, STAT2, JAK1, STAT1, SOCS1, STAT6, JAK2, IRF9

Caption: Mechanisms of miR-29s in the signalling of innate immunity. (A) Within the TLR signalling pathway, miR-29a interacts with TLR7 and TLR8, inhibiting the binding of MyD88 to TLR7/TLR8 and subsequent signal transduction. Additionally, miR-29s directly target and inhibit DNMT, B7-H3 and AKT1. The reduction of DNMT promotes the expression of COX2, which in turn facilitates the binding of NFκB to transcriptional genes. AKT1 binds directly to NFκB, enhancing the binding of NFκB to transcriptional genes. TLR2, TLR5 and NOD2 stimulate the formation of miR-29s, which can then directly target and reduce inflammatory cytokines such as IL12 and IL23. (B) Within the IFN signalling pathway, miR-29s directly target and reduce the translation of IFNαR and IFN-γ. Downstream of IFNR, miR-29s target the STAT6 inhibitor SOCS-1, increasing the levels of STAT6. Furthermore, miR-29c targets STAT3. miR, microRNA; TLR, Toll-like receptor; MyD88, DNMT, DNA methyltransferase; COX2, cyclooxygenase-2; NOD2, nucleotide binding oligomerization domain containing 2; IFN, interferon; IFNR, interferon receptor; SOCS-1, suppressor of cytokine signalling 1; P, phosphorus; ISRE, interferon stimulated response element; GAS, gamma-activated sequence
Paper: Recent insights and perspectives into the role of the miRNA-29 family in innate immunity (Review). Xing-Chen Yao, et al. Int J Mol Med. 2025 Mar;55(3). PMC11781520, F1
Pathway figure: MiR-29s in the signalling of innate immunity
